Curated chemical-gene interactions, Comparative Toxicogenomics Database
Organism: Salmo salar

Effects on cell and tissue processes:
- [Dichlorodiphenyl Dichloroethylene affects tricarboxylic acid cycle] which results in increased abundance of the compound, in Hepatocytes, Cells, Cultured (PMID 29148584)

Compound: homocitric acid (MeSH C028143)
